# AraC family transcriptional regulator, alkane utilization regulator
KEGG ortholog K21747
Symbol: alkR

Functional classification
* KEGG Orthology (KO) > Brite Hierarchies > Protein families: genetic information processing > Transcription factors
* Transcription factors > Prokaryotic type > Helix-turn-helix > AraC family

Cross-references
* COG: COG2207

References
* Ratajczak A et al. Expression of alkane hydroxylase from Acinetobacter sp. Strain ADP1 is induced by a broad range of n-alkanes and requires the transcriptional activator AlkR. J Bacteriol 180:5822-7 (1998) PMID:9811637
* Ratajczak A et al. Alkane hydroxylase from Acinetobacter sp. strain ADP1 is encoded by alkM and belongs to a new family of bacterial integral-membrane hydrocarbon hydroxylases. Appl Environ Microbiol 64:1175-9 (1998) PMID:9546151
